Organism: Homo sapiens

Regulation collected from pathway and interaction resources:
AR (Androgen receptor) regulates transcription of [this gene product] [HTRIdb; PMID 20610535]
STAT5A (Signal transducer and activator of transcription 5A) induces transcription of [this gene product] [TFactS; PMID 16293640]
STAT5B (Signal transducer and activator of transcription 5B) induces transcription of [this gene product] [TFactS; PMID 16293640]

Intercellular roles and location: intracellular

Target: TXNRD3
Identifier: Q86VQ6
Protein name: Thioredoxin reductase 3